Ligand: ABT-737
Type: synthetic organic

Targets:
1. BCL2 apoptosis regulator [BCL2] (antagonist, non-selective; pKi 9.0; human; PMID 17256834)
2. Bcl-2-like 1 [BCL2L1] (antagonist, non-selective; pKi 9.3; human; PMID 17256834)
3. Bcl-2-like 2 [BCL2L2] (antagonist, non-selective; pKi 9.0; human; PMID 17256834)